ZMYND8 (zinc finger, MYND-type containing 8)
Signalling relations curated in SPIKE. Organism: Homo sapiens.

Upstream: ATM regulates (effect not stated) ZMYND8 by phosphorylation [Matsuoka 2007, PMID 17525332]
Interacts with: BCL6 (Y2H) [PMID 16147992, 17145710]; USP7 (IP) [PMID 16713569]; RERE (IP) [PMID 16713569]; ATN1 (IP) [PMID 16713569]; FHOD1 (IP) [PMID 16713569]; PRKCB (IP) [PMID 16713569]; ZFYVE9 (IP) [PMID 15231748, 16713569]